Pathway figure: Working model of signaling pathways in postsynaptic assembly
Paper: To build a synapse: signaling pathways in neuromuscular junction assembly. Haitao Wu, et al. Development. 2010 Apr 1;137(7):1017-1033. PMC2835321, Fig. 5

Caption: A working model of signaling pathways in postsynaptic assembly. (A) Prior to innervation, Wnt interacts with Musk to activate the Wnt-Musk pathways necessary for forming aneural clusters and for guiding motor growth cones to the middle region of muscle fibers. At the same time, Wnt might also activate Wnt canonical and non-canonical pathways to regulate Musk-dependent pathways. (B) Upon innervation, neural agrin binds to Lrp4 and activates Musk to initiate the agrin-Lrp4-Musk pathway (see ) for AChR clustering at the synapse. Wnt might regulate agrin signaling by directly binding to Musk or Lrp5/Lrp6-Frizzled. Dashed lines indicate pathways that remain to be determined.
